PRDX6 (Homo sapiens): relations recorded in KEGG
These relations were computed from reaction records, so a cited paper may support only one of the underlying steps.

PRDX6 catalyses a step that follows the step catalysed by AOC1 [PMID 2051998, 3111885, 8920635, 9119395, 9131641, 9164836 and 12 more]; CAT; CYP2D6; DDO; SUOX.
PRDX6 catalyses a step that precedes the step catalysed by GPX6.